# Anti-human thymocyte immunoglobulin, rabbit (JAN)
KEGG drug D09190
Also called: Thymoglobuline (TN)

Efficacy:
* Immunosuppressant

Targets:
* CD2
* CD3
* CD4
* CD5
* CD7
* CD8
* IL2RA (CD25)
* ITGAL (CD11A)

Pathways of the targets:
* Hematopoietic cell lineage (hsa04640)
* Th1 and Th2 cell differentiation (hsa04658)
* Th17 cell differentiation (hsa04659)
* T cell receptor signaling pathway (hsa04660)

Class:
* Immunological agent
* DG02019  Interleukin inhibitor

Classification:
* Anatomical Therapeutic Chemical (ATC) classification > L ANTINEOPLASTIC AND IMMUNOMODULATING AGENTS > L04 IMMUNOSUPPRESSANTS > L04A IMMUNOSUPPRESSANTS > L04AA Selective immunosuppressants > L04AA04 Antithymocyte immunoglobulin (rabbit)
* USP drug classification > Immunological Agents > Immunoglobulins > Anti-thymocyte Globulin
* Therapeutic category of drugs in Japan > 6  Agents against pathologic organisms and parasites > 63  Biological preparations > 639  Miscellaneous > 6399  Others
* Drug groups > Immunological agent > DG02019  Interleukin inhibitor
* Drug classes > Immunological agent > DG02019  Interleukin inhibitor
* Target-based classification of drugs > Cytokines and receptors > Cytokine receptors > Interleukin receptors > IL2RA (CD25)
* Target-based classification of drugs > Cell surface molecules and ligands > Cell adhesion molecules: Ig superfamiy > CD2 family > CD2
* Target-based classification of drugs > Cell surface molecules and ligands > Cell adhesion molecules: other families > Integrins > ITGAL (CD11A)
* Target-based classification of drugs > Cell surface molecules and ligands > Other cell surface molecules > CD molecules > CD3
* Target-based classification of drugs > Cell surface molecules and ligands > Other cell surface molecules > CD molecules > CD4
* Target-based classification of drugs > Cell surface molecules and ligands > Other cell surface molecules > CD molecules > CD5
* Target-based classification of drugs > Cell surface molecules and ligands > Other cell surface molecules > CD molecules > CD7
* Target-based classification of drugs > Cell surface molecules and ligands > Other cell surface molecules > CD molecules > CD8
* New drug approvals in Japan [br08318.html] > Drugs with new active ingredients

Comment:
* Therapeutic category: 6399
* ATC code: L04AA04
* Product: D09190<JP/US>

Cross-references:
* PubChem: 96025870
